Reaction: 2 NADH + UDP-N-acetyl-alpha-D-mannosaminouronate + 3 H(+) = UDP-N-acetyl-alpha-D-mannosamine + 2 NAD(+) + H2O
Mass and charge balanced.
Compounds:
- NADH (MNXM10; chebi:57945), C21H27N7O14P2, charge -2, SMILES NC(=O)C1=CN([C@@H]2O[C@H](COP(=O)([O-])OP(=O)([O-])OC[C@H]3O[C@@H](N4C=NC5=C4N=CN=C5N)[C@H](O)[C@@H]3O)[C@@H](O)[C@H]2O)C=CC1
- UDP-N-acetyl-alpha-D-mannosaminouronate (MNXM1105744; chebi:70731), C17H22N3O18P2, charge -3, SMILES CC(=O)N[C@@H]1[C@@H](OP(=O)([O-])OP(=O)([O-])OC[C@H]2O[C@@H](N3C=CC(=O)NC3=O)[C@H](O)[C@@H]2O)O[C@H](C(=O)[O-])[C@@H](O)[C@@H]1O
- H(+) (MNXM1; mnx:PROTON), H, charge 1, SMILES [H+]
- UDP-N-acetyl-alpha-D-mannosamine (MNXM1101258; chebi:68623), C17H25N3O17P2, charge -2, SMILES CC(=O)N[C@@H]1[C@@H](OP(=O)([O-])OP(=O)([O-])OC[C@H]2O[C@@H](N3C=CC(=O)NC3=O)[C@H](O)[C@@H]2O)O[C@H](CO)[C@@H](O)[C@@H]1O
- NAD(+) (MNXM8; chebi:57540), C21H26N7O14P2, charge -1, SMILES NC(=O)C1=CC=C[N+]([C@@H]2O[C@H](COP(=O)([O-])OP(=O)([O-])OC[C@H]3O[C@@H](N4C=NC5=C4N=CN=C5N)[C@H](O)[C@@H]3O)[C@@H](O)[C@H]2O)=C1
- H2O (WATER; mnx:WATER), H2O, charge 0, SMILES [H]O[H]

The same reaction in each source database:
- BiGG: 3 H+ + 2 Nicotinamide adenine dinucleotide - reduced + UDP-N-acetyl-D-mannosaminouronate = H2O H2O + 2 Nicotinamide adenine dinucleotide + UDP-N-acetyl-D-mannosamine
- KEGG: UDP-N-acetyl-D-mannosamine + 2 NAD+ + H2O <=> UDP-N-acetyl-D-mannosaminouronate + 2 NADH + 2 H+
- MetaCyc: UDP-N-acetyl-alpha-D-mannosamine + 2 NAD+ + H2O => UDP-N-acetyl-alpha-D-mannosaminuronate + 2 NADH + 3 H+
- Rhea: UDP-N-acetyl-alpha-D-mannosamine + 2 NAD(+) + H2O = UDP-N-acetyl-alpha-D-mannosaminouronate + 2 NADH + 3 H(+)
- SABIO-RK: 2 NAD+ + H2O + UDP-N-acetyl-D-mannosamine = 2 NADH + 2 H+ + UDP-N-acetyl-D-mannosaminouronate
- ModelSEED: H2O + 2 NAD + UDP-N-acetyl-D-mannosamine = 2 NADH + 3 H+ + UDP-N-acetyl-D-mannosaminouronate
- ModelSEED: H2O + 2 NAD + UDP-N-acetyl-D-mannosamine = 2 NADH + 3 H+ + UDP-N-acetyl-beta-D-mannosaminouronate

Names: UDP-N-acetyl-D-mannosamine oxidoreductase; UDP-N-acetyl-alpha-D-mannosamine:NAD+ 6-oxidoreductase; UDP-N-acetyl-D-mannosamine:NAD+ 1-oxidoreductase; R03317; UDPMANNACADEHYDROG-RXN.c; UDP-N-acetyl-D-mannosamine dehydrogenase
EC numbers: 1.1.1.-; 1.1.1.336 (UDP-N-acetyl-D-mannosamine dehydrogenase)
Source identifiers: BiGG UACMAMO, KEGG R03317, MetaCyc UDPMANNACADEHYDROG-RXN, Rhea 25780, SABIO-RK 3129, ModelSEED rxn02377, ModelSEED rxn27414
MetaNetX MNXR152100
